MNXR143669: reaction in the MetaNetX namespace

Reaction: UDP + G10981 = UDP-D-glucose + G13052
Not balanced or not checked.
EC numbers: 2.4.1.-

The same reaction in each source database:
- KEGG R09316: UDP-D-glucose + G13052 <=> UDP + G10981
